Organism: Bacillus mycoides (strain KBAB4) (Bacillus weihenstephanensis)

Member: Anhydro-N-acetylmuramic acid kinase, gene anmK (BcerKBAB4_2272), UniProt A9VFV1, EC 2.7.1.170
  1,6-anhydro-N-acetyl-beta-muramate + ATP + H2O = N-acetyl-D-muramate 6-phosphate + ADP + H(+) [RHEA:24952]
  Evidence for the pathway: by sequence model

Pathway: peptidoglycan recycling (cell wall biogenesis) in Bacillus mycoides (strain KBAB4) (Bacillus weihenstephanensis).
